# Protoheme IX farnesyltransferase (gene CTAB, UniProt Q2GFJ2, HMDBP13647); also called Heme B farnesyltransferase, Heme O synthase

Organism: Ehrlichia chaffeensis str. Arkansas
EC: 2.5.1.141
Specific function: Converts heme B (protoheme IX) to heme O by substitution of the vinyl group on carbon 2 of heme B porphyrin ring with a hydroxyethyl farnesyl side group.
Domains: UbiA (PF01040)

## Pathways
Biosynthesis of cofactors (map01240); Biosynthesis of secondary metabolites (map01110); heme O biosynthesis; Oxidative phosphorylation (map00190); Porphyrin and chlorophyll metabolism (map00860)

## Associated metabolites
Hydroxyethyl

## Gene Ontology
Biological process: heme O biosynthetic process
Cellular component: integral to membrane; plasma membrane
Molecular function: protoheme IX farnesyltransferase activity

## References
PMID 16482227